Organism: Brucella abortus (strain S19)

Sub-pathway: L-seryl-tRNA(Sec) from L-serine and tRNA(Sec)
Step 1 of 1: Serine--tRNA ligase, gene serS (BAbS19_I08440), UniProt B2S5B8, EC 6.1.1.11
  tRNA(Ser) + L-serine + ATP = L-seryl-tRNA(Ser) + AMP + diphosphate + H(+) [RHEA:12292]
  tRNA(Sec) + L-serine + ATP = L-seryl-tRNA(Sec) + AMP + diphosphate + H(+) [RHEA:42580]
  Location: Cytoplasm
  Function: Catalyzes the attachment of serine to tRNA(Ser). Is also able to aminoacylate tRNA(Sec) with serine, to form the misacylated tRNA L-seryl-tRNA(Sec), which will be further converted into selenocysteinyl-tRNA(Sec).
  Evidence for the pathway: by sequence model

Pathway: selenocysteinyl-tRNA(Sec) biosynthesis (aminoacyl-trna biosynthesis) in Brucella abortus (strain S19).
